microRNA: hsa-miR-96-5p
Species: Mus musculus
Database: miRTarBase
Content: experimentally tested microRNA to target interactions; genes are those of the organism named

Weak evidence from HITS-CLIP聽, PMID 24038734 (1):
- Cd59a (CD59a antigen)
